Curated chemical-gene interactions, Comparative Toxicogenomics Database
Organism: Mus musculus

Interactions in context:
- the compound inhibits the reaction [ST8SIA1 protein results in increased expression of BCL2 protein] (PMID 11574545)
- the compound inhibits the reaction [[ST8SIA1 protein affects the abundance of Gangliosides] which results in decreased expression of PAWR protein] (PMID 11574545)
- [the compound results in decreased activity of UGCG protein] which results in decreased abundance of Gangliosides (PMID 10037475)
- [the compound results in decreased activity of UGCG protein] which results in decreased abundance of Glucosylceramides (PMID 10037475)

Effects on cell and tissue processes:
- the compound inhibits the reaction [[ST8SIA1 protein affects the abundance of Gangliosides] which results in decreased apoptotic process], in Neurons, Cell Line (PMID 11574545)
- the compound inhibits the reaction [4,4'-Diisothiocyanostilbene-2,2'-Disulfonic Acid results in decreased monoatomic ion transport], in Nasal Mucosa, Epithelial Cells (PMID 19299496)
- the compound inhibits the reaction [CFTR gene mutant form affects monoatomic ion transport], in Nasal Mucosa, Epithelial Cells (PMID 19299496)
- the compound inhibits the reaction [CFTR protein mutant form affects monoatomic ion transport], in Nasal Mucosa, Epithelial Cells (PMID 19299496)
- the compound affects spermatogenesis, in Spermatozoa (PMID 17067996)

Compound: miglustat (MeSH C059896)
